1-Methyl-4-phenyl-1,2,3,6-tetrahydropyridine
Homo sapiens, Comparative Toxicogenomics Database, MeSH D015632

1-Methyl-4-phenyl-1,2,3,6-tetrahydropyridine results in decreased phosphorylation of protein:
- MAPK1, MAPK3 (PMID 19857570)

1-Methyl-4-phenyl-1,2,3,6-tetrahydropyridine results in increased expression of mRNA alternative form:
- SNCA (PMID 19857570)

1-Methyl-4-phenyl-1,2,3,6-tetrahydropyridine results in decreased expression of protein:
- TXN (PMID 24140863)

Interactions in context:
- TXN protein inhibits the reaction [1-Methyl-4-phenyl-1,2,3,6-tetrahydropyridine results in increased cleavage of CASP12 protein] (PMID 24140863)
- CYP2D6 protein results in increased metabolism of 1-Methyl-4-phenyl-1,2,3,6-tetrahydropyridine (PMID 12464242)
- TXN protein inhibits the reaction [1-Methyl-4-phenyl-1,2,3,6-tetrahydropyridine results in increased expression of DDIT3 protein] (PMID 24140863)
- TXN protein inhibits the reaction [1-Methyl-4-phenyl-1,2,3,6-tetrahydropyridine results in increased expression of ERN1 protein] (PMID 24140863)
- [GDNF protein co-treated with Cyclic AMP] results in decreased susceptibility to 1-Methyl-4-phenyl-1,2,3,6-tetrahydropyridine (PMID 19647008)
- GPX1 protein inhibits the reaction [1-Methyl-4-phenyl-1,2,3,6-tetrahydropyridine results in increased expression of SNCA mRNA alternative form] (PMID 19857570)
- TXN protein inhibits the reaction [1-Methyl-4-phenyl-1,2,3,6-tetrahydropyridine results in increased expression of HSPA5 protein] (PMID 24140863)
- 5-nitroindazole inhibits the reaction [MAOB protein results in increased oxidation of 1-Methyl-4-phenyl-1,2,3,6-tetrahydropyridine] (PMID 21554916)
- 9-mono-N'-methylnorharman inhibits the reaction [MAOB protein results in increased oxidation of 1-Methyl-4-phenyl-1,2,3,6-tetrahydropyridine] (PMID 21554916)
- MAOB protein results in increased oxidation of 1-Methyl-4-phenyl-1,2,3,6-tetrahydropyridine (PMID 21554916)
- Methylene Blue inhibits the reaction [MAOB protein results in increased oxidation of 1-Methyl-4-phenyl-1,2,3,6-tetrahydropyridine] (PMID 21554916)
- norharman inhibits the reaction [MAOB protein results in increased oxidation of 1-Methyl-4-phenyl-1,2,3,6-tetrahydropyridine] (PMID 21554916)
- Vitamin K 3 inhibits the reaction [MAOB protein results in increased oxidation of 1-Methyl-4-phenyl-1,2,3,6-tetrahydropyridine] (PMID 21554916)
- U 0126 promotes the reaction [1-Methyl-4-phenyl-1,2,3,6-tetrahydropyridine results in decreased phosphorylation of MAPK1 protein] (PMID 19857570)
- U 0126 promotes the reaction [1-Methyl-4-phenyl-1,2,3,6-tetrahydropyridine results in decreased phosphorylation of MAPK3 protein] (PMID 19857570)
- PRKN protein inhibits the reaction [1-Methyl-4-phenyl-1,2,3,6-tetrahydropyridine results in decreased expression of TH] (PMID 25447324)
- 1-Methyl-4-phenyl-1,2,3,6-tetrahydropyridine results in increased expression of and affects the localization of SNCA protein alternative form (PMID 19857570)
- N,N'-bis(2-hydroxybenzyl)ethylenediamine-N,N'-diacetic acid inhibits the reaction [1-Methyl-4-phenyl-1,2,3,6-tetrahydropyridine results in increased expression of SNCA mRNA alternative form] (PMID 19857570)
- U 0126 promotes the reaction [1-Methyl-4-phenyl-1,2,3,6-tetrahydropyridine results in increased expression of SNCA mRNA alternative form] (PMID 19857570)
- [1-Methyl-4-phenyl-1,2,3,6-tetrahydropyridine co-treated with Cromolyn Sodium] results in increased secretion of TGFB1 protein (PMID 35007524)
- [1-Methyl-4-phenyl-1,2,3,6-tetrahydropyridine co-treated with masitinib co-treated with Cromolyn Sodium] results in increased secretion of TGFB1 protein (PMID 35007524)
- [1-Methyl-4-phenyl-1,2,3,6-tetrahydropyridine co-treated with masitinib] results in increased secretion of TGFB1 protein (PMID 35007524)
- TXN protein inhibits the reaction [1-Methyl-4-phenyl-1,2,3,6-tetrahydropyridine results in decreased expression of TH protein] (PMID 24140863)
- TXN protein inhibits the reaction [1-Methyl-4-phenyl-1,2,3,6-tetrahydropyridine results in increased expression of TRAF2 protein] (PMID 24140863)
- TXN protein results in decreased susceptibility to 1-Methyl-4-phenyl-1,2,3,6-tetrahydropyridine (PMID 24140863)
- XBP1 protein results in decreased susceptibility to 1-Methyl-4-phenyl-1,2,3,6-tetrahydropyridine (PMID 19135031)

Effects on cell and tissue processes:
- 1-Methyl-4-phenyl-1,2,3,6-tetrahydropyridine results in increased apoptotic process, in Neurons, Cell Line, Tumor (PMID 35007524)
- [Cromolyn Sodium co-treated with masitinib] inhibits the reaction [1-Methyl-4-phenyl-1,2,3,6-tetrahydropyridine results in increased apoptotic process], in Neurons, Cell Line, Tumor (PMID 35007524)
- Cromolyn Sodium inhibits the reaction [1-Methyl-4-phenyl-1,2,3,6-tetrahydropyridine results in increased apoptotic process], in Neurons, Cell Line, Tumor (PMID 35007524)
- masitinib inhibits the reaction [1-Methyl-4-phenyl-1,2,3,6-tetrahydropyridine results in increased apoptotic process], in Neurons, Cell Line, Tumor (PMID 35007524)
- 1-Methyl-4-phenyl-1,2,3,6-tetrahydropyridine results in increased cell death, in Substantia Nigra, Neurons (PMID 25017139)
- 1-Methyl-4-phenyl-1,2,3,6-tetrahydropyridine results in decreased cellular metabolic process, in Neurons, Cell Line, Tumor (PMID 35007524)
- Cromolyn Sodium inhibits the reaction [1-Methyl-4-phenyl-1,2,3,6-tetrahydropyridine results in decreased cellular metabolic process], in Neurons, Cell Line, Tumor (PMID 35007524)
- [masitinib co-treated with Cromolyn Sodium] inhibits the reaction [1-Methyl-4-phenyl-1,2,3,6-tetrahydropyridine results in decreased cellular metabolic process], in Neurons, Cell Line, Tumor (PMID 35007524)
- masitinib inhibits the reaction [1-Methyl-4-phenyl-1,2,3,6-tetrahydropyridine results in decreased cellular metabolic process], in Neurons, Cell Line, Tumor (PMID 35007524)
- TXN protein inhibits the reaction [1-Methyl-4-phenyl-1,2,3,6-tetrahydropyridine results in decreased locomotion] (PMID 24140863)
- 1-Methyl-4-phenyl-1,2,3,6-tetrahydropyridine affects nitric oxide metabolic process, in Neurons, Cell Line, Tumor (PMID 35007524)
- [1-Methyl-4-phenyl-1,2,3,6-tetrahydropyridine affects nitric oxide metabolic process] which results in increased abundance of Nitric Oxide, in Neurons, Cell Line, Tumor (PMID 35007524)
- [Cromolyn Sodium co-treated with masitinib] inhibits the reaction [[1-Methyl-4-phenyl-1,2,3,6-tetrahydropyridine affects nitric oxide metabolic process] which results in increased abundance of Nitric Oxide], in Neurons, Cell Line, Tumor (PMID 35007524)
- 1-Methyl-4-phenyl-1,2,3,6-tetrahydropyridine results in increased positive regulation of cell death, in Neural Stem Cells, Cell Line (PMID 25693864)
